MNXR204128: reaction in the MetaNetX namespace

Reaction: N-acetyl-L-threonine [side 1] = N-acetyl-L-threonine [side 2]
Mass and charge balanced. Transport between compartments.
Compounds:
- N-acetyl-L-threonine (MNXM739026; chebi:45826), C6H11NO4, charge 0, SMILES CC(=O)N[C@H](C(=O)O)[C@@H](C)O

The same reaction in each source database:
- VMH ACTHRtc: Acetyl-Threonine [mitochondrion] => Acetyl-Threonine [cytosol]
- VMH ACTHRte: Acetyl-Threonine [cytosol] => Acetyl-Threonine [extracellular]
